Reaction: L-threonate (MNXM1364438) + 2 H(+) (MNXM1) + oxalate (MNXM291) = L-ascorbate (MNXM727871) + O2 (MNXM735438) + H2O (WATER)
Mass and charge balanced.
Compounds:
- L-threonate (MNXM1364438; chebi:57561), C4H7O5, charge -1, SMILES O=C([O-])[C@H](O)[C@@H](O)CO
- H(+) (MNXM1; mnx:PROTON), H, charge 1, SMILES [H+]
- oxalate (MNXM291; chebi:30623), C2O4, charge -2, SMILES O=C([O-])C(=O)[O-]
- L-ascorbate (MNXM727871; chebi:38290), C6H7O6, charge -1, SMILES O=C1O[C@H]([C@@H](O)CO)C([O-])=C1O
- O2 (MNXM735438; chebi:15379), O2, charge 0, SMILES O=O
- H2O (WATER; mnx:WATER), H2O, charge 0, SMILES [H]O[H]

The same reaction in each source database:
- KEGG: Ascorbate + Oxygen + H2O <=> Threonate + Oxalate
- ModelSEED: H2O + O2 + L-Ascorbate = 2 H+ + Oxalate + Threonate

Names: R00646; AAoxygenase; Ascorbate:oxygen 2,3-oxidoreductase (bond-cleaving); ascorbate 2,3-dioxygenase; ascorbate:oxygen 2,3-oxidoreductase (bond-cleaving)
EC numbers: 1.13.11.13 (Deleted entry)
Source identifiers: KEGG R00646, ModelSEED rxn00448
MetaNetX MNXR138980
